Reaction: 4alpha-carboxy-ergosta-7,24(24(1))-dien-3beta-ol (MNXM10249) + 6 Ferricytochrome b5 (MNXM726598) + 4 H2O (WATER) = 24-methylidenelophenol (MNXM1371336) + 6 Ferrocytochrome b5 (MNXM726616) + 3 O2 (MNXM735438)
Not balanced or not checked.
Compounds:
- 4alpha-carboxy-ergosta-7,24(24(1))-dien-3beta-ol (MNXM10249; chebi:142850), C29H45O3, charge -1, SMILES C=C(CC[C@@H](C)[C@H]1CC[C@H]2C3=CC[C@H]4[C@H](C(=O)[O-])[C@@H](O)CC[C@]4(C)[C@H]3CC[C@]12C)C(C)C
- Ferricytochrome b5 (MNXM726598; keggC:C00996)
- H2O (WATER; mnx:WATER), H2O, charge 0, SMILES [H]O[H]
- 24-methylidenelophenol (MNXM1371336; chebi:29107), C29H48O, charge 0, SMILES C=C(CC[C@@H](C)[C@H]1CC[C@H]2C3=CC[C@H]4[C@H](C)[C@@H](O)CC[C@]4(C)[C@H]3CC[C@]12C)C(C)C
- Ferrocytochrome b5 (MNXM726616; keggC:C00999)
- O2 (MNXM735438; chebi:15379), O2, charge 0, SMILES O=O

The same reaction in each source database:
- KEGG: 24-Methylenelophenol + 6 Ferrocytochrome b5 + 3 Oxygen + 6 H+ <=> 3beta-Hydroxyergosta-7,24(24(1))-dien-4alpha-carboxylate + 6 Ferricytochrome b5 + 4 H2O

Names: 24-methylenelophenol,ferrocytochrome-b5:oxygen oxidoreductase (C-4alpha-methyl-hydroxylating); plant 4alpha-monomethylsterol monooxygenase
EC numbers: 1.14.18.11 (plant 4alpha-monomethylsterol monooxygenase)
Source identifiers: KEGG R12378
MetaNetX MNXR163809
